Transforming growth factor B (TGFB) signaling in aortic aneurysms and dissections (AAD)
Aortic Aneurysms and Dissections Series Part II: Dynamic Signaling Responses in Aortic Aneurysms and Dissections. Ying H. Shen, et al. Arterioscler Thromb Vasc Biol. ;40(4):e78-e86. PMC7122036, F1

Transforming growth factor β (TGF-β) signaling in aortic aneurysms and dissections (AAD). TGF-β ligands are produced as a large latent TGF-β complex consisting of mature TGF-β, latency-associated peptide (LAP), and a latent TGF-β–binding protein (LTBP). TGF-β activates canonical and noncanonical signaling pathways. In the canonical pathway, TGF-β binds and induces heteromeric complex formation between TGF-β type I receptor (TβRI) and TGF-β type II receptor (TβRII), leading to TβRI phosphorylation (P). TβRI, in turn, phosphorylates and activates downstream transcription factors such as SMADs (i.e., R-SMADs SMAD2 and SMAD3). SMADs then translocate to the nucleus, where they bind to the promoters of target genes and transactivate their gene expression. The canonical TGF-β signaling pathway promotes aortic development and maintains aortic wall homeostasis. Mutations in genes encoding TGF-β ligands, receptors, and downstream transcription factor SMAD cause thoracic AAD. In the noncanonical pathways, the activated TGF-β receptor complex transmits signals through other pathways, such as TGF-β–activated kinase 1 (TAK1), p38 mitogen-activated protein kinase (p38 MAPK), extracellular signal-regulated kinase (ERK), Jun N-terminal kinase (JNK), and nuclear factor-κB (NF-κB). The noncanonical TGF-β pathways promote aortic destruction and AAD development.

Text mining of the figure suggests these Homo sapiens genes: LAP, SMAD2, SMAD3, SMAD4
